cyclopropanated methoxy-meroacid AMP (2 cyclopropane rings) (cpd15986) in ModelSEED biochemistry

formula C68H123N5O8P, charge -1, mass 1168.0

BiGG mmeroacidcyc2AMP

Formed in:
- AMP + 2 H+ + cyclopropanated methoxy-meroacid ACP (2 cyclopropane rings) <=> ACP + cyclopropanated methoxy-meroacid AMP (2 cyclopropane rings) (rxn10661)
Consumed in:
- 2 H2O + carboxy hexacosanoyl-CoA + cyclopropanated methoxy-meroacid AMP (2 cyclopropane rings) <=> CoA + CO2 + AMP + 2 H+ + methoxy mycolate (2 cyclopropanated rings) (rxn10646)